Mesalamine
Mesocricetus auratus, Comparative Toxicogenomics Database, MeSH D019804

Interactions in context:
- NAT2 protein results in increased acetylation of Mesalamine (PMID 15627487)
